YDR338C (SGD:S000002746)
Organism: Saccharomyces cerevisiae S288C
Type: Gene Ontology causal activity model

Annotated activities:
- YDR338C acts in xenobiotic detoxification by transmembrane export across the plasma membrane [curator inference: GO_REF:0000111]
- YDR338C has xenobiotic transmembrane transporter activity [sequence similarity: PMID 12603313]